MNXR171910: reaction in the MetaNetX namespace

Reaction: (11Z,14Z,17Z)-eicosatrienoate + NH4(+) = (11Z,14Z,17Z)-eicosatrienamide + H2O
Mass and charge balanced.

The same reaction in each source database:
- Rhea 63000: (11Z,14Z,17Z)-eicosatrienamide + H2O = (11Z,14Z,17Z)-eicosatrienoate + NH4(+)
